Complex: PSO4-WRN complex
Species: Homo sapiens
Database: CORUM
Description: The DNA helicase function of WRN is required for DNA interstrand cross-link (ICL) processing in vitro. WRN directly co-immunoprecipitated with Cdc5L subunit of the Pso4 complex.
Functions: nucleus; interstrand cross-link repair
Disease: Mutations in the RECQL2 gene cause Werner syndrome.
Cell line: HeLa nuclear extract
Purification: coimmunoprecipitation; pull down
Reference: PMID 16223718

Subunits (5):
- BCAS2 (BCAS2 pre-mRNA processing factor): Pre-mRNA-splicing factor SPF27
- CDC5L (cell division cycle 5 like): Cell division cycle 5-like protein
- PLRG1 (pleiotropic regulator 1): Pleiotropic regulator 1
- PRPF19 (pre-mRNA processing factor 19): Pre-mRNA-processing factor 19
- WRN (WRN RecQ like helicase): Bifunctional 3'-5' exonuclease/ATP-dependent helicase WRN
